Regulon: CueR regulon
Species: Rhodoferax ferrireducens DSM 15236
Database: RegPrecise 3
Biological process: Copper resistance
Effector: Copper ion, (Cu+)
Regulator family: MerR
Regulator locus tag: Rfer_0023
Regulog: CueR - Comamonadaceae
Regulator type: Transcription factor
Regulation mode: activator (repressor)
Size: 2 genes in 2 operons
Method: comparative genomics reconstruction; positions are relative to the first gene's start codon

Regulated operons:
- copA. Site: ACCTTGCCATGATGGGAAGGA at -35 (score 5.8). Genes: copA (Rfer_0024): Copper-translocating P-type ATPase (EC 3.6.3.4).
- cueR. Site: ACCTTCCCACGGTGGCAAGGT at 12 (score 6). Genes: cueR (Rfer_0023): Copper resistance ranscriptional regulator, MerR family.
